Hoxb4: innate immunity interactions
Curated in InnateDB. Organism: Mus musculus.

- Dnajc2 interacts with Hoxb4 (physical association; Hoxb4 dna). chromatin immunoprecipitation assay, embryonic stem cell, embryo, PMID 25361733